fluoride(in) = fluoride(out)
Rhea reaction RHEA:76159 (part 3 of 3)

Left side:
- fluoride (inside): CHEBI:17051; formula F, charge -1; SMILES [F-]
Right side:
- fluoride (outside): CHEBI:17051; formula F, charge -1; SMILES [F-]
Reaction SMILES (left to right): [F-]>>[F-]
Status: approved, transport across a membrane, chemically balanced.
Cross-references: Reactome R-HSA-432034.4; Reactome R-HSA-432036.5; EcoCyc TRANS-RXN0-498; MetaCyc TRANS-RXN0-498

- Proteus mirabilis (strain HI4320): fluC, Fluoride-specific ion channel FluC (B4EV00; physiological direction left-to-right; by sequence model)
- Pseudoalteromonas translucida (strain TAC 125): fluC, Fluoride-specific ion channel FluC (Q3IH20; physiological direction left-to-right; by sequence model)
- Pseudomonas aeruginosa (strain ATCC 15692 / DSM 22644 / CIP 104116 / JCM 14847 / LMG 12228 / 1C / PRS 101 / PAO1): fluC, Fluoride-specific ion channel FluC (Q9HW19; physiological direction left-to-right; by sequence model)
- Pseudomonas aeruginosa (strain LESB58): fluC, Fluoride-specific ion channel FluC (B7UZG1; physiological direction left-to-right; by sequence model)
- Pseudomonas aeruginosa (strain UCBPP-PA14): fluC, Fluoride-specific ion channel FluC (Q02H57; physiological direction left-to-right; by sequence model)
- Pseudomonas fluorescens (strain ATCC BAA-477 / NRRL B-23932 / Pf-5): fluC, Fluoride-specific ion channel FluC (Q4K9V6; physiological direction left-to-right; by sequence model)
- Pseudomonas fluorescens (strain Pf0-1): fluC, Fluoride-specific ion channel FluC (Q3KA83; physiological direction left-to-right; by sequence model)
- Pseudomonas fluorescens (strain SBW25): fluC, Fluoride-specific ion channel FluC (C3JY55; physiological direction left-to-right; by sequence model)
- Pseudomonas paraeruginosa (strain DSM 24068 / PA7) (Pseudomonas aeruginosa (strain PA7)): fluC, Fluoride-specific ion channel FluC (A6VB55; physiological direction left-to-right; by sequence model)
- Pseudomonas putida (strain ATCC 47054 / DSM 6125 / CFBP 8728 / NCIMB 11950 / KT2440): fluC, Fluoride-specific ion channel FluC (Q88FT1; physiological direction left-to-right; by sequence model)
- Pseudomonas putida (strain ATCC 700007 / DSM 6899 / JCM 31910 / BCRC 17059 / LMG 24140 / F1): fluC, Fluoride-specific ion channel FluC (A5W1H5; physiological direction left-to-right; by sequence model)
- Pseudomonas putida (strain GB-1): fluC, Fluoride-specific ion channel FluC (B0KLW9; physiological direction left-to-right; by sequence model)
- Pseudomonas putida (strain W619): fluC, Fluoride-specific ion channel FluC (B1J9E8; physiological direction left-to-right; by sequence model)
- Pseudomonas savastanoi pv. phaseolicola (strain 1448A / Race 6) (Pseudomonas syringae pv. phaseolicola (strain 1448A / Race 6)): fluC, Fluoride-specific ion channel FluC (Q48H73; physiological direction left-to-right; by sequence model)
- Pseudomonas syringae pv. maculicola: fluC, Fluoride-specific ion channel FluC (Q93TE2; physiological direction left-to-right; by sequence model)
- Pseudomonas syringae pv. syringae (strain B728a): fluC, Fluoride-specific ion channel FluC (Q4ZRL4; physiological direction left-to-right; by sequence model)
- Pseudomonas syringae pv. tomato (strain ATCC BAA-871 / DC3000): fluC, Fluoride-specific ion channel FluC (Q87ZS8; physiological direction left-to-right; by sequence model)
- Psychrobacter arcticus (strain DSM 17307 / VKM B-2377 / 273-4): fluC, Fluoride-specific ion channel FluC (Q4FV70; physiological direction left-to-right; by sequence model)
- Psychrobacter cryohalolentis (strain ATCC BAA-1226 / DSM 17306 / VKM B-2378 / K5): fluC, Fluoride-specific ion channel FluC (Q1QE84; physiological direction left-to-right; by sequence model)
- Psychrobacter sp. (strain PRwf-1): fluC, Fluoride-specific ion channel FluC (A5WCC8; physiological direction left-to-right; by sequence model)
- Pyrococcus abyssi (strain GE5 / Orsay): fluC, Fluoride-specific ion channel FluC (Q9V0X2; physiological direction left-to-right; by sequence model)
- Pyrococcus furiosus (strain ATCC 43587 / DSM 3638 / JCM 8422 / Vc1): fluC, Fluoride-specific ion channel FluC (Q8U1H3; physiological direction left-to-right; by sequence model)
- Pyrococcus horikoshii (strain ATCC 700860 / DSM 12428 / JCM 9974 / NBRC 100139 / OT-3): fluC, Fluoride-specific ion channel FluC (O59171; physiological direction left-to-right; by sequence model)
- Ralstonia nicotianae (strain ATCC BAA-1114 / GMI1000) (Ralstonia solanacearum): fluC, Fluoride-specific ion channel FluC (Q8XZR2; physiological direction left-to-right; by sequence model)
- Ralstonia pickettii (strain 12J): fluC, Fluoride-specific ion channel FluC (B2UAT6; physiological direction left-to-right; by sequence model)
- Renibacterium salmoninarum (strain ATCC 33209 / DSM 20767 / JCM 11484 / NBRC 15589 / NCIMB 2235): fluC, Fluoride-specific ion channel FluC (A9WPV3; physiological direction left-to-right; by sequence model)
- Rhizobium etli (strain ATCC 51251 / DSM 11541 / JCM 21823 / NBRC 15573 / CFN 42): fluC, Fluoride-specific ion channel FluC (Q2K819; physiological direction left-to-right; by sequence model)
- Rhizobium etli (strain CIAT 652): fluC, Fluoride-specific ion channel FluC (B3PP14; physiological direction left-to-right; by sequence model)
- Rhizobium johnstonii (strain DSM 114642 / LMG 32736 / 3841) (Rhizobium leguminosarum bv. viciae): fluC, Fluoride-specific ion channel FluC (Q1MG67; physiological direction left-to-right; by sequence model)
- Rhizobium leguminosarum bv. trifolii (strain WSM2304): fluC, Fluoride-specific ion channel FluC (B5ZQP2; physiological direction left-to-right; by sequence model)
- Rhizobium meliloti (strain 1021) (Ensifer meliloti) (Sinorhizobium meliloti): fluC, Fluoride-specific ion channel FluC (Q92QE1; physiological direction left-to-right; by sequence model)
- Rhodococcus jostii (strain RHA1): fluC2, Fluoride-specific ion channel FluC 2 (Q0S2P8; physiological direction left-to-right; by sequence model); fluC1, Fluoride-specific ion channel FluC 1 (Q0S2P9; physiological direction left-to-right; by sequence model)
- Rhodopirellula baltica (strain DSM 10527 / NCIMB 13988 / SH1): fluC, Fluoride-specific ion channel FluC (Q7UHW8; physiological direction left-to-right; by sequence model)
- Rhodopseudomonas palustris (strain ATCC BAA-98 / CGA009): fluC, Fluoride-specific ion channel FluC (P61394; physiological direction left-to-right; by sequence model)
- Rhodopseudomonas palustris (strain BisB18): fluC2, Fluoride-specific ion channel FluC 2 (Q214E7; physiological direction left-to-right; by sequence model); fluC1, Fluoride-specific ion channel FluC 1 (Q214E8; physiological direction left-to-right; by sequence model)
- Rhodopseudomonas palustris (strain BisB5): fluC, Fluoride-specific ion channel FluC (Q132Z6; physiological direction left-to-right; by sequence model)
- Rhodospirillum centenum (strain ATCC 51521 / SW): fluC, Fluoride-specific ion channel FluC (B6IQX6; physiological direction left-to-right; by sequence model)
- Rhodospirillum rubrum (strain ATCC 11170 / ATH 1.1.1 / DSM 467 / LMG 4362 / NCIMB 8255 / S1): fluC, Fluoride-specific ion channel FluC (Q2RXV4; physiological direction left-to-right; by sequence model)
- Roseiflexus sp. (strain RS-1): fluC, Fluoride-specific ion channel FluC (A5UW67; physiological direction left-to-right; by sequence model)
- Roseobacter denitrificans (strain ATCC 33942 / OCh 114) (Erythrobacter sp. (strain OCh 114)) (Roseobacter denitrificans): fluC, Fluoride-specific ion channel FluC (Q16AB5; physiological direction left-to-right; by sequence model)
- Rubrobacter xylanophilus (strain DSM 9941 / JCM 11954 / NBRC 16129 / PRD-1): fluC2, Fluoride-specific ion channel FluC 2 (Q1AYN1; physiological direction left-to-right; by sequence model); fluC1, Fluoride-specific ion channel FluC 1 (Q1AYN2; physiological direction left-to-right; by sequence model)
- Ruegeria pomeroyi (strain ATCC 700808 / DSM 15171 / DSS-3) (Silicibacter pomeroyi): fluC, Fluoride-specific ion channel FluC (Q5LLI6; physiological direction left-to-right; by sequence model)
- Ruegeria sp. (strain TM1040) (Silicibacter sp.): fluC, Fluoride-specific ion channel FluC (Q1GJZ3; physiological direction left-to-right; by sequence model)
- Ruminiclostridium cellulolyticum (strain ATCC 35319 / DSM 5812 / JCM 6584 / H10) (Clostridium cellulolyticum): fluC, Fluoride-specific ion channel FluC (B8I378; physiological direction left-to-right; by sequence model)
- Saccharophagus degradans (strain 2-40 / ATCC 43961 / DSM 17024): fluC, Fluoride-specific ion channel FluC (Q21K23; physiological direction left-to-right; by sequence model)
- Salinibacter ruber (strain DSM 13855 / M31): fluC, Fluoride-specific ion channel FluC (Q2RZS8; physiological direction left-to-right; by sequence model)
- Salmo salar (Atlantic salmon): gpr89, Golgi pH regulator (B5X1G3; by similarity)
- Salmonella agona (strain SL483): fluC, Fluoride-specific ion channel FluC (B5EZ69; physiological direction left-to-right; by sequence model)
- Salmonella arizonae (strain ATCC BAA-731 / CDC346-86 / RSK2980): fluC, Fluoride-specific ion channel FluC (A9MKE7; physiological direction left-to-right; by sequence model)
- Salmonella choleraesuis (strain SC-B67): fluC, Fluoride-specific ion channel FluC (Q57RU6; physiological direction left-to-right; by sequence model)
- Salmonella dublin (strain CT_02021853): fluC, Fluoride-specific ion channel FluC (B5FMM5; physiological direction left-to-right; by sequence model)
- Salmonella enteritidis PT4 (strain P125109): fluC, Fluoride-specific ion channel FluC (B5QVN1; physiological direction left-to-right; by sequence model)
- Salmonella gallinarum (strain 287/91 / NCTC 13346): fluC, Fluoride-specific ion channel FluC (B5R7X8; physiological direction left-to-right; by sequence model)
- Salmonella heidelberg (strain SL476): fluC, Fluoride-specific ion channel FluC (B4TAI2; physiological direction left-to-right; by sequence model)
- Salmonella newport (strain SL254): fluC, Fluoride-specific ion channel FluC (B4SYI7; physiological direction left-to-right; by sequence model)
- Salmonella paratyphi A (strain AKU_12601): fluC, Fluoride-specific ion channel FluC (B5BCG4; physiological direction left-to-right; by sequence model)
- Salmonella paratyphi A (strain ATCC 9150 / SARB42): fluC, Fluoride-specific ion channel FluC (Q5PM94; physiological direction left-to-right; by sequence model)
- Salmonella paratyphi B (strain ATCC BAA-1250 / SPB7): fluC, Fluoride-specific ion channel FluC (A9MV77; physiological direction left-to-right; by sequence model)
- Salmonella paratyphi C (strain RKS4594): fluC, Fluoride-specific ion channel FluC (C0PW59; physiological direction left-to-right; by sequence model)
- Salmonella schwarzengrund (strain CVM19633): fluC, Fluoride-specific ion channel FluC (B4TPA0; physiological direction left-to-right; by sequence model)
- Salmonella typhi: fluC, Fluoride-specific ion channel FluC (P63867; physiological direction left-to-right; by sequence model)
- Salmonella typhimurium (strain LT2 / SGSC1412 / ATCC 700720): fluC, Fluoride-specific ion channel FluC (P63866; physiological direction left-to-right; by sequence model)
- Schizosaccharomyces pombe (strain 972 / ATCC 24843) (Fission yeast): fex1, Fluoride export protein 1 (P0CU19; physiological direction left-to-right; by similarity); fex2, Fluoride export protein 2 (P0CU20; physiological direction left-to-right; by similarity)
- Serratia proteamaculans (strain 568): fluC, Fluoride-specific ion channel FluC (A8GB06; physiological direction left-to-right; by sequence model)
- Shewanella amazonensis (strain ATCC BAA-1098 / SB2B): fluC, Fluoride-specific ion channel FluC (A1S6H4; physiological direction left-to-right; by sequence model)
- Shewanella baltica (strain OS155 / ATCC BAA-1091): fluC, Fluoride-specific ion channel FluC (A3D4J3; physiological direction left-to-right; by sequence model)
- Shewanella baltica (strain OS185): fluC, Fluoride-specific ion channel FluC (A6WNG2; physiological direction left-to-right; by sequence model)
- Shewanella baltica (strain OS195): fluC, Fluoride-specific ion channel FluC (A9L270; physiological direction left-to-right; by sequence model)
- Shewanella baltica (strain OS223): fluC, Fluoride-specific ion channel FluC (B8EET6; physiological direction left-to-right; by sequence model)
- Shewanella denitrificans (strain OS217 / ATCC BAA-1090 / DSM 15013): fluC, Fluoride-specific ion channel FluC (Q12NE6; physiological direction left-to-right; by sequence model)
- Shewanella frigidimarina (strain NCIMB 400): fluC, Fluoride-specific ion channel FluC (Q083B7; physiological direction left-to-right; by sequence model)
- Shewanella halifaxensis (strain HAW-EB4): fluC, Fluoride-specific ion channel FluC (B0TUP5; physiological direction left-to-right; by sequence model)
- Shewanella loihica (strain ATCC BAA-1088 / PV-4): fluC, Fluoride-specific ion channel FluC (A3QEI9; physiological direction left-to-right; by sequence model)
- Shewanella oneidensis (strain ATCC 700550 / JCM 31522 / CIP 106686 / LMG 19005 / NCIMB 14063 / MR-1): fluC, Fluoride-specific ion channel FluC (Q8EER0; physiological direction left-to-right; by sequence model)
- Shewanella pealeana (strain ATCC 700345 / ANG-SQ1): fluC, Fluoride-specific ion channel FluC (A8H4R3; physiological direction left-to-right; by sequence model)
- Shewanella piezotolerans (strain WP3 / JCM 13877): fluC, Fluoride-specific ion channel FluC (B8CP83; physiological direction left-to-right; by sequence model)
- Shewanella putrefaciens (strain CN-32 / ATCC BAA-453): fluC, Fluoride-specific ion channel FluC (A4Y6Z6; physiological direction left-to-right; by sequence model)
- Shewanella sediminis (strain HAW-EB3): fluC, Fluoride-specific ion channel FluC (A8FV66; physiological direction left-to-right; by sequence model)
- Shewanella sp. (strain ANA-3): fluC, Fluoride-specific ion channel FluC (A0KWW4; physiological direction left-to-right; by sequence model)
- Shewanella sp. (strain MR-4): fluC, Fluoride-specific ion channel FluC (Q0HIS8; physiological direction left-to-right; by sequence model)
- Shewanella sp. (strain MR-7): fluC, Fluoride-specific ion channel FluC (Q0HV56; physiological direction left-to-right; by sequence model)
- Shewanella sp. (strain W3-18-1): fluC, Fluoride-specific ion channel FluC (A1RJJ3; physiological direction left-to-right; by sequence model)
- Shewanella woodyi (strain ATCC 51908 / MS32): fluC, Fluoride-specific ion channel FluC (B1KG50; physiological direction left-to-right; by sequence model)
- Shigella boydii serotype 18 (strain CDC 3083-94 / BS512): fluC, Fluoride-specific ion channel FluC (B2TTI6; physiological direction left-to-right; by sequence model)
- Shigella boydii serotype 4 (strain Sb227): fluC, Fluoride-specific ion channel FluC (Q324R8; physiological direction left-to-right; by sequence model)
- Shigella dysenteriae serotype 1 (strain Sd197): fluC, Fluoride-specific ion channel FluC (Q32IV5; physiological direction left-to-right; by sequence model)
- Shigella flexneri: fluC, Fluoride-specific ion channel FluC (Q83LX0; physiological direction left-to-right; by sequence model)
- Shigella flexneri serotype 5b (strain 8401): fluC, Fluoride-specific ion channel FluC (Q0T6N5; physiological direction left-to-right; by sequence model)
- Shigella sonnei (strain Ss046): fluC, Fluoride-specific ion channel FluC (Q3Z4G8; physiological direction left-to-right; by sequence model)
- Shouchella clausii (strain KSM-K16) (Alkalihalobacillus clausii): fluC2, Fluoride-specific ion channel FluC 2 (Q5WJQ1; physiological direction left-to-right; by sequence model); fluC1, Fluoride-specific ion channel FluC 1 (Q5WJQ2; physiological direction left-to-right; by sequence model)
- Solibacter usitatus (strain Ellin6076): fluC, Fluoride-specific ion channel FluC (Q01QP2; physiological direction left-to-right; by sequence model)
- Solidesulfovibrio magneticus (strain ATCC 700980 / DSM 13731 / RS-1) (Desulfovibrio magneticus): fluC, Fluoride-specific ion channel FluC (C4XPM0; physiological direction left-to-right; by sequence model)
- Sorangium cellulosum (strain So ce56) (Polyangium cellulosum (strain So ce56)): fluC, Fluoride-specific ion channel FluC (A9GIP6; physiological direction left-to-right; by sequence model)
- Sphingopyxis alaskensis (strain DSM 13593 / LMG 18877 / RB2256) (Sphingomonas alaskensis): fluC, Fluoride-specific ion channel FluC (Q1GRB2; physiological direction left-to-right; by sequence model)
- Staphylococcus aureus (strain COL): fluC2, Fluoride-specific ion channel FluC 2 (Q5HEZ2; physiological direction left-to-right; by sequence model); fluC1, Fluoride-specific ion channel FluC 1 (Q5HEZ3; physiological direction left-to-right; by sequence model)
- Staphylococcus aureus (strain MRSA252): fluC2, Fluoride-specific ion channel FluC 2 (Q6GFR9; physiological direction left-to-right; by sequence model); fluC1, Fluoride-specific ion channel FluC 1 (Q6GFS0; physiological direction left-to-right; by sequence model)
- Staphylococcus aureus (strain MSSA476): fluC2, Fluoride-specific ion channel FluC 2 (Q6G8E7; physiological direction left-to-right; by sequence model); fluC1, Fluoride-specific ion channel FluC 1 (Q6G8E8; physiological direction left-to-right; by sequence model)
- Staphylococcus aureus (strain MW2): fluC2, Fluoride-specific ion channel FluC 2 (Q8NW03; physiological direction left-to-right; by sequence model); fluC1, Fluoride-specific ion channel FluC 1 (Q8NW04; physiological direction left-to-right; by sequence model)
- Staphylococcus aureus (strain Mu50 / ATCC 700699): fluC1, Fluoride-specific ion channel FluC 1 (P61382; physiological direction left-to-right; by sequence model); fluC2, Fluoride-specific ion channel FluC 2 (P61383; physiological direction left-to-right; by sequence model)
- Staphylococcus aureus (strain N315): fluC1, Fluoride-specific ion channel FluC 1 (P61384; physiological direction left-to-right; by sequence model); fluC2, Fluoride-specific ion channel FluC 2 (P61385; physiological direction left-to-right; by sequence model)
- Staphylococcus aureus (strain NCTC 8325 / PS 47): fluC2, Fluoride-specific ion channel FluC 2 (Q2FXE5; physiological direction left-to-right; by sequence model); fluC1, Fluoride-specific ion channel FluC 1 (Q2FXE6; physiological direction left-to-right; by sequence model)
- Staphylococcus aureus (strain USA300): fluC, Fluoride-specific ion channel FluC (Q2FFV9; physiological direction left-to-right; by sequence model)
- Staphylococcus aureus (strain bovine RF122 / ET3-1): fluC2, Fluoride-specific ion channel FluC 2 (Q2YTK4; physiological direction left-to-right; by sequence model); fluC1, Fluoride-specific ion channel FluC 1 (Q2YTK5; physiological direction left-to-right; by sequence model)
- Staphylococcus epidermidis (strain ATCC 12228 / FDA PCI 1200): fluC2, Fluoride-specific ion channel FluC 2 (Q8CS28; physiological direction left-to-right; by sequence model); fluC1, Fluoride-specific ion channel FluC 1 (Q8CS29; physiological direction left-to-right; by sequence model)
- Staphylococcus epidermidis (strain ATCC 35984 / DSM 28319 / BCRC 17069 / CCUG 31568 / BM 3577 / RP62A): fluC2, Fluoride-specific ion channel FluC 2 (Q5HND0; physiological direction left-to-right; by sequence model); fluC1, Fluoride-specific ion channel FluC 1 (Q5HND1; physiological direction left-to-right; by sequence model)
- Staphylococcus haemolyticus (strain JCSC1435): fluC2, Fluoride-specific ion channel FluC 2 (Q4L7C3; physiological direction left-to-right; by sequence model); fluC1, Fluoride-specific ion channel FluC 1 (Q4L7C4; physiological direction left-to-right; by sequence model)
- Staphylococcus saprophyticus subsp. saprophyticus (strain ATCC 15305 / DSM 20229 / NCIMB 8711 / NCTC 7292 / S-41): fluC2, Fluoride-specific ion channel FluC 2 (Q49YL2; physiological direction left-to-right; by sequence model); fluC1, Fluoride-specific ion channel FluC 1 (Q49YL3; physiological direction left-to-right; by sequence model)
- Streptococcus pneumoniae (strain ATCC BAA-255 / R6): fluC2, Fluoride-specific ion channel FluC 2 (Q8DPG6; physiological direction left-to-right; by sequence model); fluC1, Fluoride-specific ion channel FluC 1 (Q8DPG7; physiological direction left-to-right; by sequence model)
- Streptococcus pneumoniae serotype 4 (strain ATCC BAA-334 / TIGR4): fluC2, Fluoride-specific ion channel FluC 2 (Q97QC4; physiological direction left-to-right; by sequence model); fluC1, Fluoride-specific ion channel FluC 1 (Q97QC5; physiological direction left-to-right; by sequence model)
- Streptomyces avermitilis (strain ATCC 31267 / DSM 46492 / JCM 5070 / NBRC 14893 / NCIMB 12804 / NRRL 8165 / MA-4680): fluC3, Fluoride-specific ion channel FluC 3 (Q82LR8; physiological direction left-to-right; by sequence model); fluC2, Fluoride-specific ion channel FluC 2 (Q82NI1; physiological direction left-to-right; by sequence model); fluC1, Fluoride-specific ion channel FluC 1 (Q82NI3; physiological direction left-to-right; by sequence model)
- Streptomyces coelicolor (strain ATCC BAA-471 / A3(2) / M145): fluC2, Fluoride-specific ion channel FluC 2 (Q9FC37; physiological direction left-to-right; by sequence model); fluC1, Fluoride-specific ion channel FluC 1 (Q9FC39; physiological direction left-to-right; by sequence model)
- Stutzerimonas stutzeri (strain A1501) (Pseudomonas stutzeri): fluC, Fluoride-specific ion channel FluC (A4VLU8; physiological direction left-to-right; by sequence model)
- Sulfurihydrogenibium sp. (strain YO3AOP1): fluC, Fluoride-specific ion channel FluC (B2V9L9; physiological direction left-to-right; by sequence model)
- Sulfurimonas denitrificans (strain ATCC 33889 / DSM 1251) (Thiomicrospira denitrificans (strain ATCC 33889 / DSM 1251)): fluC, Fluoride-specific ion channel FluC (Q30TB5; physiological direction left-to-right; by sequence model)
- Sulfurovum sp. (strain NBC37-1): fluC, Fluoride-specific ion channel FluC (A6Q9S3; physiological direction left-to-right; by sequence model)
- Sus scrofa (Pig): CLDN17, Claudin-17 (C3VMW3; by similarity); CLIC1, Chloride intracellular channel protein 1 (Q29238; by similarity)
- Symbiobacterium thermophilum (strain DSM 24528 / JCM 14929 / IAM 14863 / T): fluC2, Fluoride-specific ion channel FluC 2 (Q67S16; physiological direction left-to-right; by sequence model); fluC1, Fluoride-specific ion channel FluC 1 (Q67S17; physiological direction left-to-right; by sequence model)
- Synechococcus sp. (strain CC9605): fluC2, Fluoride-specific ion channel FluC 2 (Q3ANG3; physiological direction left-to-right; by sequence model); fluC1, Fluoride-specific ion channel FluC 1 (Q3ANG4; physiological direction left-to-right; by sequence model)
- Synechococcus sp. (strain CC9902): fluC2, Fluoride-specific ion channel FluC 2 (Q3B0L7; physiological direction left-to-right; by sequence model); fluC1, Fluoride-specific ion channel FluC 1 (Q3B0L8; physiological direction left-to-right; by sequence model)
- Synechococcus sp. (strain JA-2-3B'a(2-13)) (Cyanobacteria bacterium Yellowstone B-Prime): fluC, Fluoride-specific ion channel FluC (Q2JPX1; physiological direction left-to-right; by sequence model)
- Synechocystis sp. (strain ATCC 27184 / PCC 6803 / Kazusa): fluC, Fluoride-specific ion channel FluC (P72836; physiological direction left-to-right; by sequence model)
- Syntrophotalea carbinolica (strain DSM 2380 / NBRC 103641 / GraBd1) (Pelobacter carbinolicus): fluC, Fluoride-specific ion channel FluC (Q3A5X3; physiological direction left-to-right; by sequence model)
- Thermobifida fusca (strain YX): fluC2, Fluoride-specific ion channel FluC 2 (Q47KF9; physiological direction left-to-right; by sequence model); fluC1, Fluoride-specific ion channel FluC 1 (Q47KG0; physiological direction left-to-right; by sequence model)
- Thermococcus gammatolerans (strain DSM 15229 / JCM 11827 / EJ3): fluC, Fluoride-specific ion channel FluC (C5A7G3; physiological direction left-to-right; by sequence model)
- Thermococcus kodakarensis (strain ATCC BAA-918 / JCM 12380 / KOD1) (Pyrococcus kodakaraensis (strain KOD1)): fluC, Fluoride-specific ion channel FluC (Q5JF03; physiological direction left-to-right; by sequence model)
- Thermococcus onnurineus (strain NA1): fluC, Fluoride-specific ion channel FluC (B6YVW0; physiological direction left-to-right; by sequence model)
- Thermosipho africanus (strain TCF52B): fluC, Fluoride-specific ion channel FluC (B7IFP2; physiological direction left-to-right; by sequence model)
- Thermosipho melanesiensis (strain DSM 12029 / CIP 104789 / BI429): fluC, Fluoride-specific ion channel FluC (A6LJF8; physiological direction left-to-right; by sequence model)
- Thermotoga maritima (strain ATCC 43589 / DSM 3109 / JCM 10099 / NBRC 100826 / MSB8): fluC, Fluoride-specific ion channel FluC (Q9WXM8; physiological direction left-to-right; by sequence model)
- Thermotoga petrophila (strain ATCC BAA-488 / DSM 13995 / JCM 10881 / RKU-1): fluC, Fluoride-specific ion channel FluC (A5IL48; physiological direction left-to-right; by sequence model)
- Thermus thermophilus (strain ATCC 27634 / DSM 579 / HB8): fluC, Fluoride-specific ion channel FluC (Q5SLF8; physiological direction left-to-right; by sequence model)
- Thermus thermophilus (strain ATCC BAA-163 / DSM 7039 / HB27): fluC, Fluoride-specific ion channel FluC (P61785; physiological direction left-to-right; by sequence model)
- Thiobacillus denitrificans (strain ATCC 25259 / T1): fluC, Fluoride-specific ion channel FluC (Q3SK07; physiological direction left-to-right; by sequence model)
- Tolumonas auensis (strain DSM 9187 / NBRC 110442 / TA 4): fluC, Fluoride-specific ion channel FluC (C4LAI3; physiological direction left-to-right; by sequence model)
- Trichlorobacter lovleyi (strain ATCC BAA-1151 / DSM 17278 / SZ) (Geobacter lovleyi): fluC, Fluoride-specific ion channel FluC (B3E5K6; physiological direction left-to-right; by sequence model)
- Trichormus variabilis (strain ATCC 29413 / PCC 7937) (Anabaena variabilis): fluC, Fluoride-specific ion channel FluC (Q3M6Y1; physiological direction left-to-right; by sequence model)
- Variovorax paradoxus (strain S110): fluC, Fluoride-specific ion channel FluC (C5CTD2; physiological direction left-to-right; by sequence model)
- Vibrio campbellii (strain ATCC BAA-1116): fluC, Fluoride-specific ion channel FluC (A7N142; physiological direction left-to-right; by sequence model)
- Vibrio cholerae serotype O1 (strain ATCC 39315 / El Tor Inaba N16961): fluC, Fluoride-specific ion channel FluC (Q9KVS9; physiological direction left-to-right; by sequence model)
- Vibrio cholerae serotype O1 (strain ATCC 39541 / Classical Ogawa 395 / O395): fluC, Fluoride-specific ion channel FluC (A5F4D3; physiological direction left-to-right; by sequence model)
- Vibrio cholerae serotype O1 (strain M66-2): fluC, Fluoride-specific ion channel FluC (C3LPQ2; physiological direction left-to-right; by sequence model)
- Vibrio parahaemolyticus serotype O3:K6 (strain RIMD 2210633): fluC, Fluoride-specific ion channel FluC (Q87KE9; physiological direction left-to-right; by sequence model)
- Vibrio vulnificus (strain CMCP6): fluC, Fluoride-specific ion channel FluC (Q8DDL3; physiological direction left-to-right; by sequence model)
- Vibrio vulnificus (strain YJ016): fluC, Fluoride-specific ion channel FluC (Q7MGM2; physiological direction left-to-right; by sequence model)
- Wolinella succinogenes (strain ATCC 29543 / DSM 1740 / CCUG 13145 / JCM 31913 / LMG 7466 / NCTC 11488 / FDC 602W) (Vibrio succinogenes): fluC, Fluoride-specific ion channel FluC (Q7MRQ2; physiological direction left-to-right; by sequence model)
- Xanthomonas citri pv. citri (strain 306): fluC, Fluoride-specific ion channel FluC (Q8PKZ5; physiological direction left-to-right; by sequence model)
- Xanthomonas euvesicatoria pv. vesicatoria (strain 85-10) (Xanthomonas campestris pv. vesicatoria): fluC, Fluoride-specific ion channel FluC (Q3BTX1; physiological direction left-to-right; by sequence model)
- Xanthomonas oryzae pv. oryzae (strain KACC10331 / KXO85): fluC, Fluoride-specific ion channel FluC (Q5GZS7; physiological direction left-to-right; by sequence model)
- Xanthomonas oryzae pv. oryzae (strain MAFF 311018): fluC, Fluoride-specific ion channel FluC (Q2P2S3; physiological direction left-to-right; by sequence model)
- Xenopus laevis (African clawed frog): gphr-L, Golgi pH regulator (Q6DDW6; by similarity)
- Xylella fastidiosa (strain 9a5c): fluC, Fluoride-specific ion channel FluC (Q9PDC5; physiological direction left-to-right; by sequence model)
- Xylella fastidiosa (strain M12): fluC, Fluoride-specific ion channel FluC (B0U6S1; physiological direction left-to-right; by sequence model)
- Xylella fastidiosa (strain M23): fluC, Fluoride-specific ion channel FluC (B2I9Z0; physiological direction left-to-right; by sequence model)
- Xylella fastidiosa (strain Temecula1 / ATCC 700964): fluC, Fluoride-specific ion channel FluC (Q87DK8; physiological direction left-to-right; by sequence model)
- Yersinia pestis: fluC3, Fluoride-specific ion channel FluC 3 (Q8ZDB1; physiological direction left-to-right; by sequence model); fluC2, Fluoride-specific ion channel FluC 2 (Q8ZDB2; physiological direction left-to-right; by sequence model); fluC1, Fluoride-specific ion channel FluC 1 (Q8ZDH2; physiological direction left-to-right; by sequence model)
- Yersinia pseudotuberculosis serotype I (strain IP32953): fluC3, Fluoride-specific ion channel FluC 3 (Q667Q9; physiological direction left-to-right; by sequence model); fluC2, Fluoride-specific ion channel FluC 2 (Q667R0; physiological direction left-to-right; by sequence model); fluC1, Fluoride-specific ion channel FluC 1 (Q66DF7; physiological direction left-to-right; by sequence model)

Literature: PMID:23991286, PMID:26344196, PMID:34910516
